Reaction: NADP+ + Xylitol <-> H+ + NADPH + D-Xylose (SABIO-RK)

Bos taurus: prostaglandin-F synthase (EC 1.1.1.188), AKR1C3 (P52897). Source: Purification and characterization of prostaglandin F synthase from bovine liver (PMID 1605628).
  NADPH + D-Xylose + H+ => NADP+ + Xylitol; tissue liver; rate law Michaelis-Menten; pH 6.5, 37 °C; concentration(NADPH) 0.0005 M, Vmax 1.083e-06 mol s^-1 g^-1, concentration(D-Xylose) 0 to 0.1 M, Km(D-Xylose) 0.135 M
Candida intermedia: aldehyde reductase (EC 1.1.1.21). Source: Multiple forms of xylose reductase in Candida intermedia: comparison of their functional properties using quantitative structure-activity relationships, steady-state kinetic analysis, and pH studies (PMID 14690376).
  D-Xylose + H+ + NADPH => Xylitol + NADP+; kcat/Km(D-Xylose) 237 ± 21 M^-1 s^-1, concentration(NADPH) 0.0002 to 0.00025 M, pKa 9 ± 0.2, pH 5 to 9.5, concentration(D-Xylose) 2e-05 to 0.0002 M, pKa 5.5 ± 0.1
  H+ + NADPH + D-Xylose => NADP+ + Xylitol; rate law Sequential ordered Bi Bi; pH 7, 25 °C; kcat/Km(D-Xylose) 250 ± 26 M^-1 s^-1, Km(D-Xylose) 0.064 ± 0.008 M, Keq 190, kcat 16.3 ± 0.5 s^-1, concentration(NADPH) 1e-05 to 0.000205 M, concentration(D-Xylose) 0.02 to 0.2 M, Kd(NADPH) 1.4e-05 ± 6.8e-06 M, Km(NADPH) 1.9e-05 ± 2.5e-06 M
  Xylitol + NADP+ => H+ + D-Xylose + NADPH; rate law Sequential ordered Bi Bi; pH 7, 25 °C; kcat/Km(Xylitol) 1.3 ± 0.06 M^-1 s^-1, Km(Xylitol) 0.48 ± 0.04 M, Km(NADP+) 1.6e-05 ± 3e-06 M, Kd(NADP+) 2.5e-05 ± 4e-06 M, kcat 0.6 ± 0.02 s^-1, concentration(Xylitol) 0.02 to 0.94 M, Keq 360, concentration(NADP+) 3.8e-05 to 0.0006 M
  NADP+ + Xylitol => H+ + NADPH + D-Xylose; rate law Sequential ordered Bi Bi; pH 7, 25 °C; Km(NADP+) 3.1e-05 ± 3e-06 M, kcat/Km(Xylitol) 5 ± 0.3 M^-1 s^-1, concentration(NADP+) 3.8e-05 to 0.0006 M, concentration(Xylitol) 0.02 to 0.94 M, Km(Xylitol) 0.16 ± 0.01 M, Kd(NADP+) 5.3e-05 ± 9e-06 M, kcat 0.8 ± 0.01 s^-1
  NADPH + D-Xylose + H+ => Xylitol + NADP+; rate law Competitive inhibition; pH 7, 25 °C; Ki(NADP+) 2.5e-05 ± 4e-06 M
  Xylitol + NADP+ => D-Xylose + H+ + NADPH; rate law Competitive inhibition; pH 7, 25 °C; Ki(NADPH) 2e-05 ± 5e-06 M
  NADPH + H+ + D-Xylose => Xylitol + NADP+; rate law Michaelis-Menten; pH 7, 25 °C; kcat 23.5 s^-1, concentration(NADPH) 0.00022 M, kcat/Km(D-Xylose) 1.47e+06 M^-1 s^-1, Km(D-Xylose) 1.6e-05 M
  NADPH + D-Xylose + H+ => NADP+ + Xylitol; rate law Sequential ordered Bi Bi; pH 7, 25 °C; Km(NADPH) 0.077 ± 0.012 M, concentration(D-Xylose) 0.02 to 0.2 M, kcat 28 ± 1 s^-1, Keq 220, concentration(NADPH) 1e-05 to 0.000205 M, kcat/Km(D-Xylose) 114 M^-1 s^-1, Km(D-Xylose) 2.8e-05 ± 4e-06 M, Kd(NADPH) 0.02 ± 0.005 M
  D-Xylose + H+ + NADPH => Xylitol + NADP+; pH 5 to 9.5, pKa 7.4 ± 0.1, kcat/Km(D-Xylose) 302 ± 36 M^-1 s^-1, concentration(NADPH) 0.0002 to 0.00025 M, concentration(D-Xylose) 2e-05 to 0.0002 M
Candida tenuis: aldehyde reductase (EC 1.1.1.21).
  NADPH + D-Xylose + H+ => NADP+ + Xylitol; rate law Sequential Bi Bi; recombinant; pH 7, 25 °C; unknown(NADPH) 1.35e+08 M^-2 s^-1, kcat 13 s^-1, Ki(NADPH) 1e-06 M, Km(NADPH) 3e-06 M, Km(D-Xylose) 0.096 M, concentration(D-Xylose) 0 to 1.5 M, concentration(NADPH) 0 to 0.0003 M, concentration(unknown compound) 5e-06 to 1e-05 M
Candida tenuis: aldehyde reductase (EC 1.1.1.21), XYL1 (O74237). Source: Studies of the enzymic mechanism of Candida tenuis xylose reductase (AKR 2B5): X-ray structure and catalytic reaction profile for the H113A mutant (PMID 15109252).
  D-Xylose + H+ + NADPH => NADP+ + Xylitol; rate law Michaelis-Menten; recombinant; pH 7, 25 °C; kcat 18.9 s^-1, Km(D-Xylose) 0.078 M, kcat/Km(D-Xylose) 241 M^-1 s^-1
  H+ + D-Xylose + NADPH => Xylitol + NADP+; rate law Michaelis-Menten; recombinant; pH 7, 25 °C; Km(NADPH) 3.2e-06 M, kcat 18.9 s^-1
Candida tenuis: aldehyde reductase (EC 1.1.1.21), XYL1 (O74237). Source: The coenzyme specificity of Candida tenuis xylose reductase (AKR2B5) explored by site-directed mutagenesis and X-ray crystallography (PMID 15320875).
  D-Xylose + H+ + NADPH => NADP+ + Xylitol; concentration(NADPH) 0 to 0.0003 M, Ki(NADPH) 3e-06 M, concentration(D-Xylose) 0 to 1.5 M, Km(D-Xylose) 0.35 M, kcat 26 s^-1, concentration(Enzyme) 5e-06 to 1e-05 M, Km(NADPH) 5e-06 M, unknown(NADPH) 2.4e+07 M^-2 s^-1
  H+ + NADPH + D-Xylose => NADP+ + Xylitol; kcat 0.18 s^-1, concentration(NADPH) 0.00035 M, Km(D-Xylose) 2.1 M, concentration(Enzyme) 5e-06 to 1e-05 M
Candida tenuis: aldehyde reductase (EC 1.1.1.21), XYL1 (O74237). Source: Electrostatic stabilization in a pre-organized polar active site: the catalytic role of Lys-80 in Candida tenuis xylose reductase (AKR2B5) probed by site-directed mutagenesis and functional complementation studies (PMID 15799715).
  D-Xylose + NADPH + H+ => Xylitol + NADP+; concentration(Enzyme) 3e-08 to 1.7e-07 M, Kd(NADPH) 1.2e-06 M
  NADPH + D-Xylose + H+ => NADP+ + Xylitol; Kd(NADPH) 1.9e-05 M, concentration(Enzyme) 2e-06 to 1.8e-05 M
  D-Xylose + H+ + NADPH => Xylitol + NADP+; concentration(Enzyme) 2e-06 to 1.8e-05 M, Kd(NADPH) 5.9e-06 M
  NADP+ + Xylitol => D-Xylose + H+ + NADPH; Kd(NADP+) 1.3e-06 M, concentration(Enzyme) 3e-08 to 1.7e-07 M
  Xylitol + NADP+ => D-Xylose + H+ + NADPH; concentration(Enzyme) 2e-06 to 1.8e-05 M, Kd(NADP+) 3.1e-08 M
  Xylitol + NADP+ => D-Xylose + H+ + NADPH; concentration(Enzyme) 2e-06 to 1.8e-05 M, Kd(NADP+) 8.8e-06 M
Cryptococcus flavus: aldehyde reductase (EC 1.1.1.21).
  H+ + NADPH + D-Xylose => NADP+ + Xylitol; rate law Michaelis-Menten; recombinant; pH 7, 25 °C; concentration(NADPH) 0.00022 M, kcat 16.3 s^-1, kcat/Km(D-Xylose) 4.5e+06 M^-1 s^-1, Km(D-Xylose) 3.6e-06 M
  D-Xylose + NADPH + H+ => Xylitol + NADP+; rate law Competitive product inhibition; recombinant; pH 7, 25 °C; concentration(D-Xylose) 0.7 M, concentration(NADP+) 5e-06 to 0.0002 M, Ki(NADP+) 2.08e-05 M, concentration(NADPH) 6.7e-06 to 0.00023 M
  NADPH + H+ + D-Xylose => Xylitol + NADP+; rate law Sequential ordered Bi Bi; recombinant; Km(NADPH) 7.1e-06 M, kcat 15.5 s^-1, Keq 487 ± 41, Km(D-Xylose) 0.0214 M, concentration(D-Xylose) 0.02 to 1.3 M, concentration(NADPH) 3.3e-06 to 0.00017 M, Kd(NADPH) 1.05e-05 M
Cryptococcus flavus: aldehyde reductase (EC 1.1.1.21). Source: Xylose reductase from the Basidiomycete fungus Cryptococcus flavus: purification, steady-state kinetic characterization, and detailed analysis of the substrate binding pocket using structure-activity relationships (PMID 12761304).
  NADP+ + Xylitol => NADPH + H+ + D-Xylose; rate law Sequential ordered Bi Bi; recombinant; pH 7, 25 °C; Keq 487 ± 41, kcat 1 s^-1, concentration(Xylitol) 0.02 to 1.1 M, concentration(NADP+) 1e-05 to 0.0005 M, Kd(NADP+) 3.13e-05 M, Km(NADP+) 4.14e-05 M, Km(Xylitol) 0.202 M
Gallus gallus: alcohol dehydrogenase (NADP+) (EC 1.1.1.2). Source: Isolation and characterization of multiforms of aldehyde reductase in chicken kidney (PMID 6343086).
  NADPH + H+ + D-Xylose => NADP+ + Xylitol; tissue kidney; rate law Michaelis-Menten; pH 6, 25 °C; Vmax 0.0001383 mol s^-1 g^-1, concentration(NADPH) 8e-05 M, Km(D-Xylose) 0.27 M, concentration(D-Xylose) 0 to 0.1 M
  NADPH + H+ + D-Xylose => Xylitol + NADP+; tissue kidney; rate law Michaelis-Menten; pH 6, 25 °C; Km(D-Xylose) 0.16 M, concentration(D-Xylose) 0 to 0.1 M, Vmax 2.933e-05 mol s^-1 g^-1, concentration(NADPH) 8e-05 M
  NADPH + D-Xylose + H+ => NADP+ + Xylitol; tissue kidney; rate law Michaelis-Menten; pH 6, 25 °C; concentration(NADPH) 8e-05 M, Km(D-Xylose) 0.25 M, Vmax 0.0001567 mol s^-1 g^-1, concentration(D-Xylose) 0 to 0.1 M
Homo sapiens: glucuronate reductase (EC 1.1.1.19). Source: The reduction of glyceraldehyde by human erythrocytes. L-hexonate dehydrogenase activity (PMID 4825223).
  NADPH + D-Xylose + H+ => NADP+ + Xylitol; tissue erythrocyte; pH 7.4, 37 °C; Km(D-Xylose) 0.47 M, Km(D-Xylose) 0.009 M, concentration(NADPH) 0.0002 M
Homo sapiens: glucuronate reductase (EC 1.1.1.19). Source: Polyol-pathway enzymes of human brain. Partial purification and properties of aldose reductase and hexonate dehydrogenase (PMID 6773519).
  NADPH + D-Xylose + H+ => NADP+ + Xylitol; tissue brain; rate law Michaelis-Menten; pH 6.2, 30 °C; concentration(NADPH) 0.00012 M, Km(D-Xylose) 0.26 M
Homo sapiens: alcohol dehydrogenase (NADP+) (EC 1.1.1.2), AKR1A1 (P14550). Source: Purification and properties of human liver aldehyde reductases (PMID 6753936).
  H+ + NADPH + D-Xylose => Xylitol + NADP+; tissue liver; rate law Michaelis-Menten; pH 7, 37 °C; Km(D-Xylose) 0.5 M, concentration(NADPH) 0.0001 M
Homo sapiens: aldehyde reductase (EC 1.1.1.21). Source: Purification and characterization of human testis aldose and aldehyde reductase (PMID 1901806).
  H+ + NADPH + D-Xylose => Xylitol + NADP+; tissue testis; kcat/Km(D-Xylose) 102 M^-1 s^-1, Km(D-Xylose) 0.0062 ± 0.00043 M, concentration(NADPH) 0.00015 M, kcat 0.633 ± 0.043 s^-1
Homo sapiens: aldehyde reductase (EC 1.1.1.21), AKR1B1 (P15121). Source: The structure of Apo R268A human aldose reductase: hinges and latches that control the kinetic mechanism (PMID 15769597).
  H+ + NADPH + D-Xylose => NADP+ + Xylitol; rate law Michaelis-Menten; recombinant; pH 7, 25 °C; kcat/Km(D-Xylose) 50 M^-1 s^-1, kcat 0.3 s^-1, concentration(NADPH) 0.0002 M, Km(D-Xylose) 0.006 M
  D-Xylose + NADPH + H+ => Xylitol + NADP+; Km(D-Xylose) 0.058 M, concentration(NADPH) 0.0002 M, kcat 1.6 s^-1, kcat/Km(D-Xylose) 29 M^-1 s^-1
  D-Xylose + NADPH + H+ => NADP+ + Xylitol; Km(D-Xylose) 0.26 M, kcat/Km(D-Xylose) 8.9 M^-1 s^-1, concentration(NADPH) 0.0002 M, kcat 2.4 s^-1
  D-Xylose + NADPH + H+ => Xylitol + NADP+; concentration(NADPH) 0.0002 M, Km(D-Xylose) 5 M, kcat 7 s^-1, kcat/Km(D-Xylose) 1.4 M^-1 s^-1
  NADPH + D-Xylose + H+ => Xylitol + NADP+; Km(D-Xylose) 0.048 M, concentration(NADPH) 0.0002 M, kcat 1.5 s^-1, kcat/Km(D-Xylose) 32 M^-1 s^-1
  D-Xylose + H+ + NADPH => NADP+ + Xylitol; kcat/Km(D-Xylose) 33 M^-1 s^-1, Km(D-Xylose) 0.0092 M, concentration(NADPH) 0.0002 M, kcat 0.3 s^-1
  H+ + D-Xylose + NADPH => Xylitol + NADP+; kcat 0.07 s^-1, concentration(NADPH) 0.0002 M, kcat/Km(D-Xylose) 12 M^-1 s^-1, Km(D-Xylose) 0.0056 M
  D-Xylose + H+ + NADPH => NADP+ + Xylitol; kcat 0.45 s^-1, concentration(NADPH) 0.0002 M, Km(D-Xylose) 0.011 M, kcat/Km(D-Xylose) 42 M^-1 s^-1
  D-Xylose + NADPH + H+ => NADP+ + Xylitol; kcat 0.11 s^-1, Km(D-Xylose) 0.0021 M, kcat/Km(D-Xylose) 55 M^-1 s^-1, concentration(NADPH) 0.0002 M
  H+ + NADPH + D-Xylose => Xylitol + NADP+; kcat/Km(D-Xylose) 8.3 M^-1 s^-1, kcat 3.3 s^-1, concentration(NADPH) 0.0002 M, Km(D-Xylose) 0.4 M
  NADPH + D-Xylose + H+ => Xylitol + NADP+; concentration(NADPH) 0.0002 M, kcat/Km(D-Xylose) 5.6 M^-1 s^-1, kcat 1.48 s^-1, Km(D-Xylose) 0.27 M
Homo sapiens: aldehyde reductase (EC 1.1.1.21), AKR1B1 (P15121). Source: Purification and characterization of the recombinant human aldose reductase expressed in baculovirus system (PMID 1905957).
  NADPH + D-Xylose + H+ => NADP+ + Xylitol; tissue retina; recombinant; 25 °C; kcat/Km(D-Xylose) 126 M^-1 s^-1, concentration(NADPH) 0.00015 M, kcat 0.635 s^-1, Km(D-Xylose) 0.00504 M
Homo sapiens: aldehyde reductase (EC 1.1.1.21), AKR1B1 (P15121). Source: Polyol-pathway enzymes of human brain. Partial purification and properties of aldose reductase and hexonate dehydrogenase (PMID 6773519).
  D-Xylose + NADPH + H+ => Xylitol + NADP+; tissue brain; rate law Michaelis-Menten; pH 6.2, 30 °C; Km(D-Xylose) 0.0163 M, concentration(NADPH) 0.00012 M
Homo sapiens: aldehyde reductase (EC 1.1.1.21), AKR1B1 (P15121). Source: Purification and characterization of human-brain aldose reductase (PMID 6814912).
  D-Xylose + H+ + NADPH => NADP+ + Xylitol; tissue brain; rate law Michaelis-Menten; pH 7, 25 °C; Km(D-Xylose) 0.0051 M, kcat 0.51 s^-1, concentration(NADPH) 8e-05 M
  D-Xylose + H+ + NADPH => NADP+ + Xylitol; tissue brain; rate law Michaelis-Menten; pH 7, 25 °C; concentration(NADPH) 0 to 8e-05 M, concentration(D-Xylose) 0.1 M, Km(NADPH) 2e-06 M, kcat 0.51 s^-1
  NADPH + H+ + D-Xylose => Xylitol + NADP+; tissue brain; inhibited by Quercetin; rate law Inhibition; pH 7, 25 °C; concentration(NADPH) 8e-05 M, IC50(Quercetin) 2e-06 M, concentration(D-Xylose) 0.1 M, kcat 0.51 s^-1
  H+ + D-Xylose + NADPH => NADP+ + Xylitol; tissue brain; inhibited by Rutin; rate law Inhibition; pH 7, 25 °C; concentration(NADPH) 8e-05 M, kcat 0.51 s^-1, IC50(Rutin) 5e-06 M, concentration(D-Xylose) 0.1 M
  H+ + D-Xylose + NADPH => Xylitol + NADP+; tissue brain; inhibited by Phenobarbital; rate law Inhibition; pH 7, 25 °C; IC50(Phenobarbital) 0.00012 M, concentration(NADPH) 8e-05 M, concentration(D-Xylose) 0.1 M, kcat 0.51 s^-1
  H+ + NADPH + D-Xylose => NADP+ + Xylitol; tissue brain; inhibited by p-Hydroxymercuribenzoate; rate law Irreversible inactivation; pH 7, 25 °C; kcat 0.51 s^-1, IC50(p-Hydroxymercuribenzoate) 5e-07 M, concentration(D-Xylose) 0.1 M, concentration(NADPH) 8e-05 M
  D-Xylose + H+ + NADPH => NADP+ + Xylitol; tissue brain; inhibited by Iodoacetic acid; rate law Irreversible inactivation; pH 7, 25 °C; IC50(Iodoacetic acid) 0.00015 M, concentration(NADPH) 8e-05 M, kcat 0.51 s^-1, concentration(D-Xylose) 0.1 M
  H+ + NADPH + D-Xylose => Xylitol + NADP+; tissue brain; activated by Sulfate; EC50(Sulfate) 0.2 M, concentration(D-Xylose) 0.1 M, concentration(NADPH) 8e-05 M
Homo sapiens: aldehyde reductase (EC 1.1.1.21), AKR1B1 (P15121). Source: Aldose reductase from human tissues (PMID 6815419).
  H+ + NADPH + D-Xylose => Xylitol + NADP+; tissue brain; rate law Michaelis-Menten; pH 7; Vmax 7.917e-06 mol s^-1 g^-1, concentration(NADPH) 8e-05 M, Km(D-Xylose) 0.016 M, concentration(D-Xylose) 0 to 0.1 M
Homo sapiens: aldehyde reductase (EC 1.1.1.21), AKR1B1 (P15121). Source: Tyrosine-48 is the proton donor and histidine-110 directs substrate stereochemical selectivity in the reduction reaction of human aldose reductase: enzyme kinetics and crystal structure of the Y48H mutant enzyme (PMID 8117659).
  H+ + NADPH + D-Xylose => NADP+ + Xylitol; tissue placenta; rate law Michaelis-Menten; recombinant; pH 7, 25 °C; concentration(NADPH) 0.0002 M, kcat/Km(D-Xylose) 54 M^-1 s^-1, kcat 0.4 s^-1, Km(D-Xylose) 0.0074 M
  D-Xylose + H+ + NADPH => Xylitol + NADP+; tissue placenta; Km(D-Xylose) 1.34 M, concentration(NADPH) 0.0002 M, kcat/Km(D-Xylose) 0.013 M^-1 s^-1, kcat 0.017 s^-1
  D-Xylose + H+ + NADPH => NADP+ + Xylitol; tissue placenta; Km(D-Xylose) 0.861 M, concentration(NADPH) 0.0002 M, kcat 0.054 s^-1, kcat/Km(D-Xylose) 0.063 M^-1 s^-1
  NADPH + H+ + D-Xylose => NADP+ + Xylitol; tissue placenta; inhibited by Citrate; rate law Uncompetitive inhibition; recombinant; pH 7, 25 °C; kcat 0.4 s^-1, Ki(Citrate) 0.0099 ± 0.0004 M, concentration(NADPH) 0.0002 M, Km(D-Xylose) 0.0074 M
Mus musculus: With NAD(+) or NADP(+) as acceptor (EC 1.1.1). Source: Mouse liver dihydrodiol dehydrogenases. Identity of the predominant and a minor form with 17 beta-hydroxysteroid dehydrogenase and aldehyde reductase (PMID 3276326).
  NADPH + D-Xylose + H+ => NADP+ + Xylitol; tissue liver; pH 6, 25 °C; Km(D-Xylose) 0.222 M, Vmax 0.000101 mol s^-1 g^-1, concentration(NADPH) 8e-05 M
Mus musculus: alcohol dehydrogenase (NADP+) (EC 1.1.1.2). Source: Resolution and partial characterization of two aldehyde reductases of mammalian liver (PMID 15991).
  NADPH + H+ + D-Xylose => NADP+ + Xylitol; tissue liver; pH 6.4, 25 °C; Km(D-Xylose) 0.333 M, Vmax 0.001267 katal l^-1, concentration(NADPH) 7.5e-05 M
Oryctolagus cuniculus: aldehyde reductase (EC 1.1.1.21), AKR1B1 (P15122). Source: Effects of elevated glucose concentrations on the metabolism of the aortic wall (PMID 4640951).
  D-Xylose + NADPH + H+ => Xylitol + NADP+; tissue aorta; pH 6.2, 30 °C; Km(D-Xylose) 0.015 M, concentration(NADPH) 0.0001 M
  D-Xylose + H+ + NADPH => NADP+ + Xylitol; tissue aorta; pH 6.2, 30 °C; Km(NADPH) 6e-06 M, concentration(D-Xylose) 0.15 M
Rattus norvegicus: aldehyde reductase (EC 1.1.1.21), Akr1b1 (P07943). Source: Aldose reductase activation is a key component of myocardial response to ischemia (PMID 11772943).
  D-Xylose + NADPH + H+ => Xylitol + NADP+; tissue heart muscle; rate law Michaelis-Menten; pH 6.2, 25 °C; kcat 1.39 ± 0.05667 s^-1, concentration(NADPH) 0.0001 M, kcat/Km(D-Xylose) 48.33 ± 3.333 M^-1 s^-1, Km(D-Xylose) 0.0289 ± 0.0016 M, Vmax 3.862e-05 ± 1.45e-06 katal g^-1, concentration(D-Xylose) 0 to 0.1 M
  D-Xylose + NADPH + H+ => Xylitol + NADP+; tissue heart muscle; rate law Michaelis-Menten; pH 6.2, 25 °C; Km(D-Xylose) 0.029 ± 0.0012 M, concentration(NADPH) 0.0001 M, kcat 1.505 ± 0.075 s^-1, concentration(D-Xylose) 0 to 0.1 M, Vmax 4.18e-05 ± 1.9e-06 katal g^-1, kcat/Km(D-Xylose) 51.67 ± 3.333 M^-1 s^-1
Sus scrofa: aldehyde reductase (EC 1.1.1.21), AKR1B1 (P80276). Source: Pig muscle aldehyde reductase. Identity of pig muscle aldehyde reductase with pig lens aldose reductase and with the low Km aldehyde reductase of pig brain and pig kidney (PMID 6339488).
  D-Xylose + NADPH + H+ => Xylitol + NADP+; tissue muscle; recombinant; pH 6.5, 30 °C; concentration(NADPH) 0.00016 M, Km(D-Xylose) 0.0084 ± 0.0008 M, kcat 1.7 s^-1, kcat/Km(D-Xylose) 198 M^-1 s^-1
  D-Xylose + NADPH + H+ => Xylitol + NADP+; tissue kidney; recombinant; pH 6.5, 30 °C; kcat 13 s^-1, kcat/Km(D-Xylose) 6 M^-1 s^-1, Km(D-Xylose) 2.3 ± 1 M, concentration(NADPH) 0.00016 M
Trichoderma reesei: With NAD(+) or NADP(+) as acceptor (EC 1.1.1).
  NADP+ + Xylitol => NADPH + D-Xylose + H+; rate law Michaelis-Menten; recombinant; pH 8.6, 30 °C; kcat/Km(Xylitol) 57 ± 10 M^-1 s^-1, Km(Xylitol) 0.011 ± 0.002 M, Vmax 9e-06 ± 1e-06 katal g^-1, concentration(Xylitol) 0.005 to 0.1 M, concentration(NADP+) 0.00015 M, kcat 0.65 ± 0.03 s^-1
Trichoderma reesei: With NAD(+) or NADP(+) as acceptor (EC 1.1.1), xyl1 (Q876L8). Source: The D-xylose reductase of Hypocrea jecorina is the major aldose reductase in pentose and D-galactose catabolism and necessary for beta-galactosidase and cellulase induction by lactose (PMID 17924946).
  NADPH + H+ + D-Xylose => NADP+ + Xylitol; rate law Michaelis-Menten; recombinant; pH 7, 30 °C; kcat 16.43 ± 0.96 s^-1, concentration(D-Xylose) 0.005 to 0.1 M, Vmax 0.000225 ± 1.3e-05 katal g^-1, Km(D-Xylose) 0.025 ± 0.004 M, kcat/Km(D-Xylose) 654 ± 103 M^-1 s^-1, concentration(NADPH) 0.00015 M
  NADPH + D-Xylose + H+ => NADP+ + Xylitol; rate law Michaelis-Menten; recombinant; pH 7, 30 °C; kcat/Km(NADPH) 5.6e+05 ± 7.5e+04 M^-1 s^-1, Km(NADPH) 2.3e-05 ± 2e-06 M, kcat 12.87 ± 1.32 s^-1, concentration(D-Xylose) 0.05 M, concentration(NADPH) 1e-05 to 0.0003 M, Vmax 0.000176 ± 1.8e-05 katal g^-1
Trichoderma reesei: glycerol dehydrogenase (NADP+) (EC 1.1.1.72), gld1 (Q0GYU5). Source: Enzymes for the NADPH-dependent reduction of dihydroxyacetone and D-glyceraldehyde and L-glyceraldehyde in the mould Hypocrea jecorina (PMID 16930134).
  NADPH + D-Xylose + H+ => NADP+ + Xylitol; recombinant; pH 7, 30 °C; concentration(NADPH) 0.0004 M, Vmax 0.00045 mol s^-1 g^-1, Vmax/Km(D-Xylose) 4.8e+04 M^-1 s^-1, kcat 16 s^-1, Km(D-Xylose) 0.334 M